EC 3.4.24.58: russellysin

Other names: blood-coagulation factor X-activating enzyme; Russell's viper venom factor X activator; RVV-X
Class: Hydrolases (EC 3.-.-.-) > Acting on peptide bonds (peptidases) (EC 3.4.-.-) > Metalloendopeptidases (EC 3.4.24.-)
Reaction catalysed:
- Specifically activates several components of the blood clotting system, including coagulation factor X, coagulation factor IX and protein C by cleavage of Arg-|-Xaa bonds. Has no action on insulin B chain
Comments:
- Belongs to peptidase family M12B.
Cofactors recorded on its proteins: Zn(2+) (3)

Swiss-Prot proteins (3 in 3 organisms):
- Daboia russelii (Russel's viper) (Vipera russelii): P86536
- Daboia siamensis (Eastern Russel's viper) (Daboia russelii siamensis): Q7LZ61
- Macrovipera lebetinus (Levantine viper) (Vipera lebetina): Q7T046
